uncharacterized protein
KEGG ortholog K07124

## Functional classification
- KEGG Orthology (KO) > Not Included in Pathway or Brite > Poorly characterized > Function unknown

## Genes in model organisms
- Bacillus subtilis subsp. subtilis 168: yqjQ
- Mycobacterium tuberculosis H37Rv: Rv1544
- Pseudomonas aeruginosa PAO1: PA0658, PA4832

## Cross-references
- COG: COG0300
